MNXR197559: RXN0-5126.c

Reaction: UDP + galactosyl-(glucosyl)3-(heptosyl)3-Kdo2-lipid A-bisphosphate + H(+) = UDP-alpha-D-glucose + galactosyl-(glucosyl)2-(heptosyl)3-Kdo2-lipid A-bisphosphate
Mass and charge balanced.
Compounds:
- UDP (MNXM1102128; chebi:58223), C9H11N2O12P2, charge -3, SMILES O=C1C=CN([C@@H]2O[C@H](COP(=O)([O-])OP(=O)([O-])[O-])[C@@H](O)[C@H]2O)C(=O)N1
- galactosyl-(glucosyl)3-(heptosyl)3-Kdo2-lipid A-bisphosphate (MNXM1371607; seedM:cpd26544), C155H270N2O83P4, charge -10, SMILES CCCCCCCCCCCCCC(=O)O[C@H](CCCCCCCCCCC)CC(=O)O[C@@H]1[C@@H](NC(=O)C[C@@H](CCCCCCCCCCC)OC(=O)CCCCCCCCCCC)[C@H](OC[C@H]2O[C@H](OP(=O)([O-])[O-])[C@H](NC(=O)C[C@H](O)CCCCCCCCCCC)[C@@H](OC(=O)C[C@H](O)CCCCCCCCCCC)[C@@H]2O)O[C@H](CO[C@]2(C(=O)[O-])C[C@@H](O[C@]3(C(=O)[O-])C[C@@H](O)[C@@H](O)[C@@H]([C@H](O)CO)O3)[C@@H](O[C@H]3O[C@H]([C@@H](O)CO)[C@@H](OP(=O)([O-])[O-])[C@H](O[C@@H]4O[C@H]([C@H](O)CO[C@H]5O[C@H]([C@@H](O)CO)[C@@H](O)[C@H](O)[C@@H]5O)[C@@H](OP(=O)([O-])[O-])[C@H](O[C@H]5O[C@H](CO[C@H]6O[C@H](CO)[C@H](O)[C@H](O)[C@H]6O)[C@@H](O)[C@H](O[C@H]6O[C@H](CO)[C@@H](O)[C@H](O)[C@H]6O[C@H]6O[C@H](CO)[C@@H](O)[C@H](O)[C@H]6O)[C@H]5O)[C@@H]4O)[C@@H]3O)[C@@H]([C@H](O)CO)O2)[C@H]1OP(=O)([O-])[O-]
- H(+) (MNXM1; mnx:PROTON), H, charge 1, SMILES [H+]
- UDP-alpha-D-glucose (MNXM1364019; chebi:58885), C15H22N2O17P2, charge -2, SMILES O=C1C=CN([C@@H]2O[C@H](COP(=O)([O-])OP(=O)([O-])O[C@H]3O[C@H](CO)[C@@H](O)[C@H](O)[C@H]3O)[C@@H](O)[C@H]2O)C(=O)N1
- galactosyl-(glucosyl)2-(heptosyl)3-Kdo2-lipid A-bisphosphate (MNXM1371605; seedM:cpd26543), C149H260N2O78P4, charge -10, SMILES CCCCCCCCCCCCCC(=O)O[C@H](CCCCCCCCCCC)CC(=O)O[C@@H]1[C@@H](NC(=O)C[C@@H](CCCCCCCCCCC)OC(=O)CCCCCCCCCCC)[C@H](OC[C@H]2O[C@H](OP(=O)([O-])[O-])[C@H](NC(=O)C[C@H](O)CCCCCCCCCCC)[C@@H](OC(=O)C[C@H](O)CCCCCCCCCCC)[C@@H]2O)O[C@H](CO[C@]2(C(=O)[O-])C[C@@H](O[C@]3(C(=O)[O-])C[C@@H](O)[C@@H](O)[C@@H]([C@H](O)CO)O3)[C@@H](O[C@H]3O[C@H]([C@@H](O)CO)[C@@H](OP(=O)([O-])[O-])[C@H](O[C@@H]4O[C@H]([C@H](O)CO[C@H]5O[C@H]([C@@H](O)CO)[C@@H](O)[C@H](O)[C@@H]5O)[C@@H](OP(=O)([O-])[O-])[C@H](O[C@H]5O[C@H](CO[C@H]6O[C@H](CO)[C@H](O)[C@H](O)[C@H]6O)[C@@H](O)[C@H](O[C@H]6O[C@H](CO)[C@@H](O)[C@H](O)[C@H]6O)[C@H]5O)[C@@H]4O)[C@@H]3O)[C@@H]([C@H](O)CO)O2)[C@H]1OP(=O)([O-])[O-]
EC numbers: 2.4.1.58 (lipopolysaccharide glucosyltransferase I)

The same reaction in each source database:
- ModelSEED rxn26115 (RXN0-5126.c): galactosyl-(glucosyl)2-(heptosyl)3-Kdo2-lipid A-bisphosphate + UDP-GLUCOSE = UDP + galactosyl-(glucosyl)3-(heptosyl)3-Kdo2-lipid A-bisphosphate
- ModelSEED rxn37438 (RXN0-5126.c.metaexp.CPD-12575): UDP-glucose + galactosyl-(glucosyl)2-(heptosyl)3-Kdo2-lipid A-bisphosphate = UDP + galactosyl-(glucosyl)3-(heptosyl)3-Kdo2-lipid A-bisphosphate
